Reaction: Tetrapropylammonium <-> Tetrapropylammonium (SABIO-RK)

Homo sapiens: enzyme, SLC22A1 (O15245). Source: Amino acids in transmembrane helix 1 confer major functional differences between human and mouse orthologs of the polyspecific membrane transporter OCT1 (PMID 35469921).
  - Tetrapropylammonium => Tetrapropylammonium
Mus musculus: enzyme, Slc22a1 (O08966). Source: Amino acids in transmembrane helix 1 confer major functional differences between human and mouse orthologs of the polyspecific membrane transporter OCT1 (PMID 35469921).
  - Tetrapropylammonium => Tetrapropylammonium